Flavonoid Biosynthesis

ModelSEED biochemistry holds 650 reactions in this class.

Broader classes: Phenylpropanoid Derivative Biosynthesis; Secondary Metabolite Biosynthesis

Narrower classes: Anthocyanin Biosynthesis; Aurone Biosynthesis; Chalcone Biosynthesis; Flavanone Biosynthesis; Flavone Biosynthesis; Flavonoid Phytoalexin Biosynthesis; Flavonol Biosynthesis; Isoflavonoid Biosynthesis; Isoflavonoid Phytoalexin Biosynthesis; Leucoanthocyanidin (flavan-3,4-diols) Biosynthesis; Prenylflavonoid Biosynthesis; Proanthocyanidin Biosynthesis; Rotenoid Biosynthesis

Pathways whose reactions all fall in this class (130):
- (+)-pisatin biosynthesis (8 reactions)
- (-)-glycinol biosynthesis (8 reactions)
- (-)-maackiain biosynthesis (12 reactions)
- (-)-medicarpin biosynthesis (5 reactions)
- 2,3-cis-flavanols biosynthesis (6 reactions)
- 2,3-trans-flavanols biosynthesis (3 reactions)
- 6'-deoxychalcone metabolism (6 reactions)
- 6,7,4'-trihydroxyisoflavone biosynthesis (5 reactions)
- acacetin biosynthesis (1 reactions)
- acylated cyanidin galactoside biosynthesis (6 reactions)
- afrormosin conjugates interconversion (5 reactions)
- anthocyanidin 3-malylglucoside biosynthesis (acyl-glucose dependent) (3 reactions)
- anthocyanidin acylglucoside and acylsambubioside biosynthesis (10 reactions)
- anthocyanidin modification (Arabidopsis) (10 reactions)
- anthocyanidin sambubioside biosynthesis (5 reactions)
- anthocyanidin sophoroside metabolism (6 reactions)
- anthocyanin biosynthesis (4 reactions)
- anthocyanin biosynthesis (delphinidin 3-O-glucoside) (3 reactions)
- anthocyanin biosynthesis (pelargonidin 3-O-glucoside) (5 reactions)
- apigenin glycosides biosynthesis (6 reactions)
- apigeninidin 5-O-glucoside biosynthesis (3 reactions)
- aurone biosynthesis (17 reactions)
- baicalein metabolism (6 reactions)
- biochanin A conjugates interconversion (7 reactions)
- calycosin 7-O-glucoside biosynthesis (1 reactions)
- chalcone 2'-O-glucoside biosynthesis (3 reactions)
- chrysin biosynthesis (1 reactions)
- chrysoeriol biosynthesis (1 reactions)
- coumestrol biosynthesis (8 reactions)
- cyanidin 3,7-diglucoside polyacylation biosynthesis (3 reactions)
- cyanidin diglucoside biosynthesis (acyl-glucose dependent) (8 reactions)
- cyanidin dimalonylglucoside biosynthesis (2 reactions)
- daidzein conjugates interconversion (7 reactions)
- dalcochinin biosynthesis (3 reactions)
- dalpatein and dalnigrein biosynthesis (4 reactions)
- delphinidin diglucoside biosynthesis (acyl-glucose dependent) (3 reactions)
- echinatin biosynthesis (7 reactions)
- eriodictyol C-glucosylation (4 reactions)
- eupatolitin 3-O-glucoside biosynthesis (12 reactions)
- flavonoid biosynthesis (7 reactions)
- flavonoid biosynthesis (in equisetum) (16 reactions)
- flavonoid di-C-glucosylation (21 reactions)
- flavonol acylglucoside biosynthesis I-kaempferol derivatives (10 reactions)
- flavonol acylglucoside biosynthesis II-isorhamnetin derivatives (7 reactions)
- flavonol acylglucoside biosynthesis III-quercetin derivatives (8 reactions)
- flavonol biosynthesis (11 reactions)
- formononetin biosynthesis (4 reactions)
- formononetin conjugates interconversion (7 reactions)
- galloylated catechin biosynthesis (5 reactions)
- genistein conjugates interconversion (7 reactions)
- genistin gentiobioside biosynthesis (1 reactions)
- gentiodelphin biosynthesis (9 reactions)
- glyceollin biosynthesis (8 reactions)
- gossypetin metabolism (3 reactions)
- hesperitin glycoside biosynthesis (5 reactions)
- hispidol and hispidol 4'-O-β-D-glucoside biosynthesis (14 reactions)
- isoflavonoid biosynthesis I (6 reactions)
- isoflavonoid biosynthesis II (15 reactions)
- isovitexin glycosides biosynthesis (12 reactions)
- kaempferide triglycoside biosynthesis (5 reactions)
- kaempferol diglycoside biosynthesis (pollen-specific) (3 reactions)
- kaempferol gentiobioside biosynthesis (4 reactions)
- kaempferol glycoside biosynthesis (Arabidopsis) (20 reactions)
- kaempferol triglucoside biosynthesis (8 reactions)
- kievitone biosynthesis (4 reactions)
- leucodelphinidin biosynthesis (7 reactions)
- leucopelargonidin and leucocyanidin biosynthesis (5 reactions)
- luteolin biosynthesis (10 reactions)
- luteolin glycosides biosynthesis (4 reactions)
- luteolin triglucuronide biosynthesis (3 reactions)
- luteolinidin 5-O-glucoside biosynthesis (3 reactions)
- maackiain conjugates interconversion (7 reactions)
- maysin biosynthesis (4 reactions)
- medicarpin conjugates interconversion (7 reactions)
- methylquercetin biosynthesis (2 reactions)
- myricetin gentiobioside biosynthesis (2 reactions)
- naringenin biosynthesis (engineered) (6 reactions)
- naringenin C-glucosylation (9 reactions)
- naringenin glycoside biosynthesis (4 reactions)
- nevadensin biosynthesis (5 reactions)
- pelargonidin conjugates biosynthesis (8 reactions)
- pelargonidin diglucoside biosynthesis (acyl-glucose dependent) (3 reactions)
- phaseollin biosynthesis (2 reactions)
- phloridzin biosynthesis (5 reactions)
- pinobanksin biosynthesis (4 reactions)
- pinocembrin C-glucosylation (5 reactions)
- polymethylated kaempferol biosynthesis (5 reactions)
- polymethylated myricetin biosynthesis (tomato) (18 reactions)
- polymethylated quercetin biosynthesis (9 reactions)
- polymethylated quercetin glucoside biosynthesis I-quercetin series (Chrysosplenium) (9 reactions)
- polymethylated quercetin glucoside biosynthesis II-quercetagetin series (Chrysosplenium) (16 reactions)
- ponciretin biosynthesis (2 reactions)
- proanthocyanidins biosynthesis from flavanols (13 reactions)
- quercetin diglycoside biosynthesis (pollen-specific) (2 reactions)
- quercetin gentiotetraside biosynthesis (5 reactions)
- quercetin glucoside biosynthesis (Allium) (12 reactions)
- quercetin glycoside biosynthesis (Arabidopsis) (18 reactions)
- quercetin sulfate biosynthesis (10 reactions)
- quercetin triglucoside biosynthesis (4 reactions)
- rose anthocyanin biosynthesis I (via cyanidin 5-O-β-D-glucoside) (4 reactions)
- rose anthocyanin biosynthesis II (via cyanidin 3-O-β-D-glucoside) (4 reactions)
- rot-2'-enonate biosynthesis (8 reactions)
- rotenoid biosynthesis I (10 reactions)
- rotenoid biosynthesis II (6 reactions)
- rutin biosynthesis (4 reactions)
- sakuranetin biosynthesis (1 reactions)
- salvianin biosynthesis (8 reactions)
- salvigenin biosynthesis (10 reactions)
- shisonin biosynthesis (7 reactions)
- sophoraflavanone G biosynthesis (6 reactions)
- superpathway of anthocyanin biosynthesis (from cyanidin and cyanidin 3-O-glucoside) (15 reactions)
- superpathway of anthocyanin biosynthesis (from delphinidin 3-O-glucoside) (16 reactions)
- superpathway of anthocyanin biosynthesis (from pelargonidin 3-O-glucoside) (15 reactions)
- superpathway of flavones and derivatives biosynthesis (66 reactions)
- superpathway of formononetin derivative biosynthesis (24 reactions)
- superpathway of isoflavonoids (via naringenin) (26 reactions)
- superpathway of polymethylated quercetin/quercetagetin glucoside biosynthesis (Chrysosplenium) (25 reactions)
- superpathway of pterocarpan biosynthesis (via daidzein) (19 reactions)
- superpathway of pterocarpan biosynthesis (via formononetin) (27 reactions)
- syringetin biosynthesis (6 reactions)
- ternatin C3 biosynthesis (1 reactions)
- ternatin C5 biosynthesis (5 reactions)
- tricetin methylation (2 reactions)
- tricin biosynthesis (6 reactions)
- vestitol and sativan biosynthesis (2 reactions)
- violdelphin biosynthesis (5 reactions)
- vitexin and derivatives biosynthesis (8 reactions)
- wighteone and luteone biosynthesis (7 reactions)
- wogonin metabolism (3 reactions)
- xanthohumol biosynthesis (6 reactions)